Organism: Homo sapiens
Source: CPAD, cancer

Members (12):
CXCL12, CXCR4, FGF2, FHIT, GAB1, IL32, IL6, MAPK8, MYC, POSTN, PTP4A1, TLR2

Category: Cholangiocarcinoma